# mmu-miR-3962

Organism: Mus musculus
Source: miRTarBase
Content: experimentally tested microRNA to target interactions; genes are those of the organism named

Weak evidence from HITS-CLIP, PMID 21258322 (2):
- Inpp5e (inositol polyphosphate-5-phosphatase E)
- Als2cl (ALS2 C-terminal like)

Weak evidence from HITS-CLIP, PMID 23142080 (1):
Ifitm10

Weak evidence from HITS-CLIP, PMID 25083871 (1):
Elp4
